Organism: Arabidopsis thaliana
Source: PlantGSEA

Genes (65):
ACR5 AIL6 AT1G01840 AT1G02360 AT1G02370 AT1G14730 AT1G15670 AT1G23710 AT1G78110 AT2G17710 AT2G24550 AT2G31110 AT2G32140 AT2G32150 AT3G03770 AT3G13310 AT3G13800 AT3G25610 AT3G43430 AT3G49810 AT3G49840 AT4G01330 AT4G02940 AT4G30350 AT5G04840
AT5G05140 AT5G14700 AT5G24600 AT5G37740 BCA4 BUB3.1 CAM9 CYCD6;1 DLAH ERD6 ERF5 GH3.17 GH9A1 GRX480 GulLO3 HAI1 HB-1 IAA13 KUP6 LAF1 MGP NPR3 NSL1 NUC OPT3
PUB23 PYL5 RCAR1 SCL3 SCR SERAT2;1 SOS3 SRC2 TMAC2 tny TPS11 WRKY38 YSL3 ZCF37 ZF2

List of of genes found by ChIP-chip and differentially expressed in SHR time course (Table S8 PubmedID:20596025)

Gene list: SOZZANI_CHIP-CHIP_SHR-TIME-COURSE_DIFF
The development of multicellular organisms relies on the coordinated control of cell divisions leading to proper patterning and growth. The molecular mechanisms underlying pattern formation, particularly the regulation of formative cell divisions, remain poorly understood. In Arabidopsis, formative divisions generating the root ground tissue are controlled by SHORTROOT (SHR) and SCARECROW (SCR). Here we show, using cell-type-specific transcriptional effects of SHR and SCR combined with data from chromatin immunoprecipitation-based microarray experiments, that SHR regulates the spatiotemporal activation of specific genes involved in cell division. Coincident with the onset of a specific formative division, SHR and SCR directly activate a D-type cyclin; furthermore, altering the expression of this cyclin resulted in formative division defects. Our results indicate that proper pattern formation is achieved through transcriptional regulation of specific cell-cycle genes in a cell-type- and developmental-stage-specific context. Taken together, we provide evidence for a direct link between developmental regulators, specific components of the cell-cycle machinery and organ patterning.
Authors: Liming Lai and Xijin Ge
Collection: Literature
